Ortholog: spore maturation protein CgeC
KEGG ortholog K06321
Symbol: cgeC

## Genes in model organisms
- Bacillus subtilis subsp. subtilis 168: cgeC
